decanoyl-[acyl-carrier protein] acetylenase
EC 1.14.19.78
Class: Oxidoreductases > Acting on paired donors, with incorporation or reduction of molecular oxygen > With oxidation of a pair of donors resulting in the reduction of O2 to two molecules of water
Systematic name: decanoyl-[acyl-carrier protein],reduced ferredoxin:oxygen oxidoreductase (9,10-dehydrogenating)
Also called: ttuB (gene name) (ambiguous)

Reaction:
decanoyl-[acyl-carrier protein] + 4 reduced ferredoxin [iron-sulfur] cluster + 2 O2 + 4 H+ = dec-9-ynoyl-[acyl-carrier protein] + 4 oxidized ferredoxin [iron-sulfur] cluster + 4 H2O (overall reaction)
(1a) decanoyl-[acyl-carrier protein] + 2 reduced ferredoxin [iron-sulfur] cluster + O2 + 2 H+ = dec-9-enoyl-[acyl-carrier protein] + 2 oxidized ferredoxin [iron-sulfur] cluster + 2 H2O
(1b) dec-9-enoyl-[acyl-carrier protein] + 2 reduced ferredoxin [iron-sulfur] cluster + O2 + 2 H+ = dec-9-ynoyl-[acyl-carrier protein] + 2 oxidized ferredoxin [iron-sulfur] cluster + 2 H2O

Reactions in KEGG:
Decanoyl-[acp] + 4 Reduced ferredoxin + 2 Oxygen + 4 H+ <=> Dec-9-ynoyl-[acyl-carrier protein] + 4 Reduced ferredoxin + 4 H2O (R12715)
Decanoyl-[acp] + 2 Reduced ferredoxin + Oxygen + 2 H+ <=> Dec-9-enoyl-[acyl-carrier protein] + 2 Oxidized ferredoxin + 2 H2O (R12716)
Dec-9-enoyl-[acyl-carrier protein] + 2 Reduced ferredoxin + Oxygen + 2 H+ <=> Dec-9-ynoyl-[acyl-carrier protein] + 2 Oxidized ferredoxin + 2 H2O (R12717)

Substrates:
decanoyl-[acyl-carrier protein]; reduced ferredoxin [iron-sulfur] cluster; O2; H+; dec-9-enoyl-[acyl-carrier protein]

Products:
dec-9-ynoyl-[acyl-carrier protein]; oxidized ferredoxin [iron-sulfur] cluster; H2O; dec-9-enoyl-[acyl-carrier protein]

Comment:
The enzyme, characterized from the bacterium Teredinibacter turnerae, is specific for decanoyl-[acyl-carrier protein]. Activity is maximal when decanoate is loaded onto a dedicated acyl-carrier protein (TtuC), which is encoded by a gene in the same operon.

History:
EC 1.14.19.78 created 2021

References:
Zhu X et al. Bacterial Genome Mining of Enzymatic Tools for Alkyne Biosynthesis. ACS Chem Biol 10:2785-93 (2015) PMID:26441143
